Pathway figure: TPPP1 regulates the microtubule network
Paper: Rho-associated Coiled-coil Kinase (ROCK) Protein Controls Microtubule Dynamics in a Novel Signaling Pathway That Regulates Cell Migration. Alice V. Schofield, et al. J Biol Chem. 2012 Dec 21;287(52):43620-43629. PMC3527948, FIGURE 6
Candidate Homo sapiens genes, from OCR of the figure and alias matching: HDAC6, TPPP, ROCK1, ROCK2

Caption: TPPP1 regulates the microtubule network. TPPP1 regulates the microtubule network by promoting tubulin polymerization and by binding to HDAC6 to inhibit its activity. This leads to increased acetylation of the HDAC6 substrates α-tubulin. Increased MT acetylation results in decreased cell migration and invasion. When TPPP1 is phosphorylated by ROCK, it is unable to bind to HDAC6, resulting in increased HDAC6 activity in the cell, which leads to decreased acetylated-tubulin levels and increased cell migration and invasion.
